MNXR144084: RXN-8590.c

Reaction: diphosphate + beta-cadinene = (2E,6E)-farnesyl diphosphate
Mass and charge balanced.
Compounds:
- diphosphate (MNXM11; chebi:33019), HO7P2, charge -3, SMILES [H]OP(=O)([O-])OP(=O)([O-])[O-]
- beta-cadinene (MNXM739743; chebi:27723), C15H24, charge 0, SMILES CC1=CC[C@H]2C(C)=CC[C@@H](C(C)C)[C@@H]2C1
- (2E,6E)-farnesyl diphosphate (MNXM1363833; chebi:175763), C15H25O7P2, charge -3, SMILES CC(C)=CCC/C(C)=C/CC/C(C)=C/COP(=O)([O-])OP(=O)([O-])[O-]
EC numbers: 4.2.3; 4.2.3.-

The same reaction in each source database:
- MetaCyc RXN-8590: (2E,6E)-farnesyl diphosphate => (+)-beta-cadinene + diphosphate
- Rhea 68596: (2E,6E)-farnesyl diphosphate = beta-cadinene + diphosphate
- ModelSEED rxn25017 (RXN-8590.c): Farnesyldiphosphate = PPi + H+ + beta-Cadinene
